Lipoprotein biosynthesis (diacylglyceryl transfer) in Enterobacter sp. (strain 638)

Class: Protein modification

Member: Phosphatidylglycerol--prolipoprotein diacylglyceryl transferase, gene lgt (Ent638_3270), UniProt A4WE04, EC 2.5.1.145
  L-cysteinyl-[prolipoprotein] + a 1,2-diacyl-sn-glycero-3-phospho-(1'-sn-glycerol) = an S-1,2-diacyl-sn-glyceryl-L-cysteinyl-[prolipoprotein] + sn-glycerol 1-phosphate + H(+) [RHEA:56712]
  Location: Cell inner membrane; Multi-pass membrane protein
  Function: Catalyzes the transfer of the diacylglyceryl group from phosphatidylglycerol to the sulfhydryl group of the N-terminal cysteine of a prolipoprotein, the first step in the formation of mature lipoproteins.
  Evidence for the pathway: by sequence model
